MNXR147852: serine-phosphoethanolamine ethanolaminephosphohydrolase

Reaction: L-serine-phosphoethanolamine (MNXM114273) + H2O (WATER) = phosphoethanolamine (MNXM187) + H(+) (MNXM1) + L-serine (MNXM737787)
Mass and charge balanced.
EC numbers: 3.1.4.13 (serine-ethanolaminephosphate phosphodiesterase)

The same reaction in each source database:
- KEGG R02817 (serine-phosphoethanolamine ethanolaminephosphohydrolase): L-Serine-phosphoethanolamine + H2O <=> L-Serine + Ethanolamine phosphate
- Rhea 17113: L-serine-phosphoethanolamine + H2O = phosphoethanolamine + L-serine + H(+)
- ModelSEED rxn02026 (serine-phosphoethanolamine ethanolaminephosphohydrolase; R02817; Serine-phosphoethanolamine ethanolaminephosphohydrolase): H2O + Serine phosphoethanolamine = L-Serine + H+ + Phosphoethanolamine
- ModelSEED rxn17862 (serine ethanolamine phosphodiester phosphodiesterase; 3.1.4.13-RXN.c; SEP diesterase; serine-ethanolaminephosphate phosphodiesterase; serine-phosphoethanolamine ethanolaminephosphohydrolase): H2O + CPD-538 = L-Serine + H+ + Phosphoethanolamine
